AIPL1-PDE6 (PDE6C, PDE6H) complex
Homo sapiens, CORUM

Phosphodiesterase-6 (PDE6) is key to both phototransduction and health of rods and cones. Proper folding of PDE6 relies on the chaperone activity of aryl hydrocarbon receptor-interacting protein-like 1 (AIPL1) (PMID: 31488544).

Functions: visual perception; phototransduction; photoreceptor activity; 3',5'-cyclic-GMP phosphodiesterase activity
Disease: Mutations in both PDE6 and AIPL1 can cause a severe form of blindness (PMID: 31488544).
Drugs: Dipyridamole is a PDE6 photoreceptor inhibitor (PMID: 2555675).
Cell line: HEK293T cells, human cDNA expressed in E.coli
Purification: fluorescence technology; chromatography technology; x-ray crystallography
Reference: PMID 31488544

Subunits (3):
- AIPL1 (AIP like 1 HSP90 co-chaperone): Aryl-hydrocarbon-interacting protein-like 1
- PDE6C (phosphodiesterase 6C): Cone cGMP-specific 3',5'-cyclic phosphodiesterase subunit alpha'; 2 copies
- PDE6H (phosphodiesterase 6H): Retinal cone rhodopsin-sensitive cGMP 3',5'-cyclic phosphodiesterase subunit gamma
